A pathway in Rattus norvegicus.

How the pathway is wired:
- Lrp6 -> Dkk1
- Lrp6 -> Axin1
- Dkk1 -> Lrp5
- Lrp5 is linked to Lrp5
- Lrp5 -> Dkk1
- Lrp5 -> Axin1
- Axin1 -> Axin1
- Axin1 -> Axin1 (dashed line)
- Fzd2 -> Dlgh4 (Dlg4)
- FZD7 (Cdk15) -> Dlgh1 (Dlg1)
- FZD7 (Cdk15) -> Magi3
- Magi3 -> Vangl2
- Fzd4 -> Fzd4 (dashed line)
- CY->PM is linked to D
- CY->PM -> Axin1
- FRAT2 -> Gsk3b
- Gsk3b -> Ctnnb1
- Ctnnb1 -> Apc
- Apc -> Apc (dashed line)
- Apc -> Tcfap2a (Tfap2a)
- FRAT1 is linked to CY->PM
- CY->PM -> Dvl1
- Dvl1 -> Dvl1 (dashed line)
- Dvl1 -> DVL2
- DVL2 -> DVL2 (dashed line)
- DVL2 -> Arrb2
- DVL2 -> Rac1
- Arrb2 -> Arrb2 (dashed line)
- Rac1 -> Dvl1
- Rac1 is linked to Mapk9
- Dvl1 -> Dvl1
- Dvl1 -> Rac1
- Mapk9 -> Mapk8
- Mapk8 -> Pax2
- Mapk8 -> Runx2
- Mapk8 -> Jun
- Gsk3b -> Apc
- Gsk3b -> Axin1
- Gsk3b -> Axin2
- Axin2 -> Apc
- Axin2 -> Ctnnb1
- Ctnnb1 -> Lef1
- Ctnnb1 -> Ctnnb1 (dashed line)
- Dvl3 -> Dab2
- Csnk1e -> Apc
- Csnk1e -> Dvl1
- Csnk1e -> Axin2
- Csnk1e -> Ctnnb1
- D -> Rac1
- Prkca -> DVL2
- Nkd1 -> Dvl3
- Nkd1 -> Ctnnb1
- Prkcb1 -> DVL2
- Prkcc (Prkcg) -> DVL2
- CRYBB2 is linked to Ppp2ca
- Csnk2a1 is linked to Mapk9
- Csnk2a1 -> Runx2
- Rhoa -> Daam1
- Cdc25c -> Cdc2a (Cdk1)
- Pin1 -> Ruvbl1
- Ruvbl1 -> Tbp
- RGD1561602 (Nlk) -> Lef1
- RGD1561602 (Nlk) -> Tcf4
- RGD1561602 (Nlk) -> RGD1561602 (Nlk)
- RGD1561602 (Nlk) -> MYB
- RGD1561602 (Nlk) -> HIPK2
- HIPK2 -> RGD1561602 (Nlk)
- HIPK2 -> MYB
- Ep300 -> Ctnnb1
- Lrp1 -> Fzd1
- Fzd1 -> Lrp6
- Fzd1 -> Dlgh1 (Dlg1)
- Fzd1 -> Dlgh2 (Dlg2)
- Fzd9 is linked to D
- D -> CY->PM
- Jup -> Apc
- Camk2g -> Map3k7
- Map3k7 -> Map3k7 (dashed line)
- Map3k7 -> Map3k7
- Map3k7 -> HIPK2
- Camk2d -> Map3k7
- D -> Mapk9
- Mapk8ip (Mapk8ip1) -> Mapk8
- Cdc2a (Cdk1) -> Cdc2a (Cdk1) (dashed line)
- Senp2 -> Tcf4
- Pias4 -> Tcf4
- Ctbp2 -> Sumo1
- Ctbp2 -> Tcf4
- Sumo1 -> Tcf4
- Ctbp1 -> Tcf4
- Camk2a is linked to Camk2a

Also drawn, without a connecting line: Akt1; Apc; Camk2b; Btrc; Csnk2a2; Csnk2b; Smad3; Smad4

Members (109): Fzd8, Cdk1, Csnk1d, Camk2d, Tfap2a, Btrc, Dvl2, Bcl9, Wnt5a, Wnt3, Csnk2a2, Mapk3, Apc, Smad4, Ctnnbip1, Raf1, Dvl1, Gsk3b, Smad3, Jup, Tbp, Fzd1, Dkk1, Skp1, Wnt1, Mapk1, Ctnnb1, Dlg2, Pax2, Dlg4, Rhoa, Arrb1, Mapk9, Ctbp2, Cdc25c, Csnk2a1, Sox1, Dab2, Vangl2, Map3k7, Camk2g, Sumo1, Mapk8ip1, Tcf3, Ppp2ca, Lrp5, Lrp1, Crybb2, Lef1, Sfrp1, Axin1, Fzd2, Magi3, Prkca, Nlk, Rac1, Fzd6, Senp2, Prkcb, Sall1, Fzd4, Cdk15, Wnt2, Fzd9, Runx2, Arrb2, Akt1, Camk2a, Cul1, Axin2, Csnk1e, Hipk2, Ctbp1, Mark2, Cxxc4, Map1b, Daam1, Lrp6, Ccnd1, Wnt4, Fhl2, Sfrp2, MYB, Wnt7a, Prkcg, Nr5a1, Camk2b, Brd7, Pias4, Ep300, Mapk8, Tax1bp3, Fzd5, Wnt3a, Tcf4, Sox9, Cdh1, Pin1, Dlg1, Ror2, Nkd1, Frat2, Ruvbl1, Csnk2b, Ankrd6, Csnk1a1, Jun, Frat1, Dvl3

This is the pathway: Wnt signaling pathway
Rattus norvegicus pathway, WikiPathways WP375
Classified as: Wnt signaling pathway

Wnt family of proteins are a large family of cysteine-rich secreted glycoproteins that regulate cell-cell interactions. They bind to members of the Frizzled family of 7 transmembrane receptors. Binding of Wnt to its receptors leads to activation of at least 3 distinct pathways: i) the canonical beta catenin pathway, ii) the planar cell polarity pathway, and, iii) the calcium pathway. In the canonical beta catenin pathway, binding of Wnt to its receptors leads to stabilization of beta catenin in the cytosol followed by its translocation into the nucleus where it activates the transcription factor Tcf/Lef leading to upregulation of target genes. The non canonical planar cell polarity pathway involves activation of Dishevelled, small G proteins (Rho/Rac) and JNK. The non canonical calcium pathway involves activation of calcium sensitive kinases, PKC and CAMKII by Dishevelled. The Wnt signaling pathway is similar to the Hedgehog pathway in many respects. Abnormalities in the Wnt signaling pathway are associated with a large variety of human malignancies including tumors of breast, colon, pancreas, liver and bone.

Source: NetPath

'''Additional comments:'''
This cancer signaling pathway is available at Cancer Cell Map and NetPath (http://www.netpath.org) and is part of a collaborative project between the Computational Biology Center at Memorial Sloan-Kettering Cancer Center, PandeyLab at Johns Hopkins University and Institute of Bioinformatics. If you use this pathway, please cite the Cancer Cell Map and NetPath websites until the pathway is published.

Diagram labels: PM->CY; Accession Number: NetPath 8; cellmap:8; CY->PM; Receptor; Ligand; Gene Symbol; Molecule in the pathway; Proteins in a complex interaction; Enzyme Complex; Molecular Association; (Protein-protein interaction); Reaction through unknowm mechanisms/molecules; Autophosphorylation; Acetylation; Deacetylation; Glycosylation; Methylation; Demethylation; Palmitoylation; Phosphorylation; Dephosphorylation; CY->NU; Proteolytic cleavage; Sumoylation; NU->CY; Desumoylation; Ubiquitination; Deubiquitination; Activation; Inhibition; Complex formation; Recruitment; Control; Translocation; Cytoplasm; Extracellular; Endosome; Endoplasmic reticulum; Golgi apparatus; Mitochondrion; Nucleus; Plasma membrane
References:
- Kandasamy K et al. (2010) NetPath: a public resource of curated signal transduction pathways. Genome Biol. PMID 20067622